UDP-N-acetyl-alpha-D-galactosamine:alpha-N-acetylneuraminyl-(2->3)-beta-D-galactosyl-(1->4)-beta-D-glucosyl-R 4-beta-N-acetylgalactosaminyltransferase
KEGG reaction R13540

[Equation]
UDP-N-acetyl-D-galactosamine + alpha-N-Acetylneuraminyl-(2->3)-beta-D-galactosyl-(1->4)-beta-D-glucosyl-R <=> UDP + N-Acetyl-beta-D-galactosaminyl-(1->4)-[alpha-N-acetylneuraminyl-(2->3)]-beta-D-galactosyl-(1->4)-beta-D-glucosyl-R

[Compounds]
  UDP (C00015, C9H14N2O12P2)
  UDP-N-acetyl-D-galactosamine (C00203, C17H27N3O17P2)
  alpha-N-Acetylneuraminyl-(2->3)-beta-D-galactosyl-(1->4)-beta-D-glucosyl-R (C23067, C23H38NO19R)
  N-Acetyl-beta-D-galactosaminyl-(1->4)-[alpha-N-acetylneuraminyl-(2->3)]-beta-D-galactosyl-(1->4)-beta-D-glucosyl-R (C23068, C31H51N2O24R)

[Substrate-product pairs]
  alpha-N-Acetylneuraminyl-(2->3)-beta-D-galactosyl-(1->4)-beta-D-glucosyl-R / N-Acetyl-beta-D-galactosaminyl-(1->4)-[alpha-N-acetylneuraminyl-(2->3)]-beta-D-galactosyl-(1->4)-beta-D-glucosyl-R (RC00049)

[Enzymes]
  N-acetylneuraminylgalactosylglucosyl-glucoside beta-1,4-N-acetylgalactosaminyltransferase (EC 2.4.1.165)
